POLE2 (polymerase (DNA directed), epsilon 2 (p59 subunit))
Signalling relations curated in SPIKE. Organism: Homo sapiens.

Member of: DNA polymerase epsilon (complex)
Interacts with: ERG28 (IP) [PMID 16169070]; TLE1 (IP) [PMID 16169070]; POLE (Y2H) [PMID 17145710]; CCR5 (Y2H) [PMID 17145710]; POLE4 (Y2H) [PMID 17145710]; KAT5 (IP) [PMID 16169070]; EEF1A1 (IP) [PMID 16169070]; POLE3 (Y2H) [PMID 17145710]